HDAC6 deacetylates and ubiquitinates MSH2 to maintain proper levels of MutSalpha. (mouse)
GO-CAM causal activity model. Organism: Mus musculus.

Activities:
1. protein lysine deacetylase activity, enabled by Hdac6 [mutant phenotype: PMID 24882211]
   input: Msh2 [PMID 24882211]

2. ubiquitin protein ligase activity, enabled by Hdac6 [mutant phenotype: PMID 24882211]
   input: Msh2 [PMID 24882211]

Gene products: Hdac6, Msh2